MNXR203614: reaction in the MetaNetX namespace

Reaction: reduced [NADPH--hemoprotein reductase] + 5-hydroxy-4-(hydroxymethyl)-7-methoxy-6-methylphthalide + O2 = oxidized [NADPH--hemoprotein reductase] + cyclopolic acid + H2O
Not balanced or not checked.
Compounds:
- reduced [NADPH--hemoprotein reductase] (MNXM1090405; rheaG:11964)
- 5-hydroxy-4-(hydroxymethyl)-7-methoxy-6-methylphthalide (MNXM1412195; chebi:232448), C11H12O5, charge 0, SMILES COC1=C(C)C(O)=C(CO)C2=C1C(=O)OC2
- O2 (MNXM735438; chebi:15379), O2, charge 0, SMILES O=O
- oxidized [NADPH--hemoprotein reductase] (MNXM1090406; rheaG:11965)
- cyclopolic acid (MNXM1412196; chebi:232449), C11H12O6, charge 0, SMILES COC1=C(C)C(O)=C(CO)C2=C1C(=O)OC2O
- H2O (WATER; mnx:WATER), H2O, charge 0, SMILES [H]O[H]

The same reaction in each source database:
- Rhea 82667: 5-hydroxy-4-(hydroxymethyl)-7-methoxy-6-methylphthalide + reduced [NADPH--hemoprotein reductase] + O2 = cyclopolic acid + oxidized [NADPH--hemoprotein reductase] + H2O + H(+)
